L-valine degradation II

Organisms with evidence: Pseudomonas aeruginosa, Escherichia coli str. K-12 substr. MG1655, Methanococcus aeolicus, Saccharomyces cerevisiae, Lactococcus lactis
Source: MetaCyc

Steps:
1. L-valine + 2-oxoglutarate <=> L-glutamate + 3-methyl-2-oxobutanoate (EC 2.6.1.42; BRANCHED-CHAINAMINOTRANSFERVAL-RXN)
   enzyme: L-valine:2-oxoglutarate aminotransferase [Pseudomonas aeruginosa], encoded by ilvE (PA5013); cofactors: pyridoxal 5'-phosphate
   enzyme: branched chain amino acid transaminase, gene not recorded; inhibited by 3-methyl-2-oxobutanoate, (S)-3-methyl-2-oxopentanoate, 4-methyl-2-oxopentanoate
   enzyme: valine transaminase [Escherichia coli], encoded by ilvE (b3770); cofactors: pyridoxal 5'-phosphate; located in cytosol
   enzyme: L-valine:2-oxoglutarate aminotransferase [Methanococcus aeolicus], encoded by ilvE (A6UWA0)
   enzyme: L-valine:2-oxoglutarate aminotransferase [Saccharomyces cerevisiae], encoded by BAT1 (YHR208W)
2. 3-methyl-2-oxobutanoate + H+ => isobutanal + CO2 (EC 4.1.1.72; RXN-7643)
   enzyme: 2-oxoisovalerate carboxy-lyase [Saccharomyces cerevisiae], encoded by PDC6 (YGR087C)
   enzyme: 3-methyl-2-oxobutanoate decarboxylase [Saccharomyces cerevisiae], encoded by PDC5 (YLR134W), PDC1 (YLR044C)
   enzyme: α-ketoisovalerate decarboxylase [Lactococcus lactis], encoded by kivD (Q684J7); cofactors: Mg2+; inhibited by phosphoramidon
3. H+ + isobutanal + NADH <=> isobutanol + NAD+ (EC 1.1.1.1; RXN-7657)
   enzyme: isobutanol dehydrogenase [Saccharomyces cerevisiae], encoded by ADH5 (YBR145W), ADH2 (YMR303C), ADH4 (YGL256W), ADH1 (YOL086C), ADH3 (YMR083W)
   enzyme: isobutanol:NAD+ oxidoreductase [Saccharomyces cerevisiae], encoded by SFA1 (YDL168W)

Genes (12): ilvE, BAT1, PDC6, PDC5, kivD, PDC1, ADH5, ADH2, ADH4, ADH1, SFA1, ADH3

Identifier: PWY-5057
Synonyms: Ehrlich pathway
Pathway class: L-valine Degradation
Expected taxonomic range: Bacteria; Fungi
Key reactions: 3-methyl-2-oxobutanoate decarboxylase
